# APOBEC3G
Organism: Homo sapiens

Complexes listed under this subunit:
1. APOBEC3G x2 [PDB; PDB:3v4k, PDB:6bwy, PDB:3v4j, PDB:4rov, PDB:3ir2]